Pathway figure: Diabetes Recovery By Age-Dependent Conversion of Pancreatic D-Cells Into Insulin Producers
Paper: Diabetes Recovery By Age-Dependent Conversion of Pancreatic δ-Cells Into Insulin Producers. Simona Chera, et al. Nature. 2014 Oct 23;514(7523):503-507. PMC4209186, F9
Possible Homo sapiens genes, matched automatically to the figure's text: ID1, SKP2, FOXO1, MYC

Caption: a) Cartoon depicting the FoxO1 network involved in the regulation of cell cycle progression and cellular senescence: FoxO1 arrests the cell cycle by repressing activators (cyclinD1, cyclinD2) and inducing inhibitors (cdkn1a/p21, cdkn1b/p27, cdkn2b/p15Ink4b, cdkn1c/p57) [PMID: 10102273; PMID: 17873901]. cdkn1a/p21 and cdkn2b/p15Ink4b activation, a sign of cellular senescence [PMID: 17667954], is regulated by FoxO1 through direct interaction with Skp2 protein. In turn, Skp2 blocks FoxO1 and, together with CKS1b, CDK1 and CDK2, triggers the direct degradation of cdkn1a/p21 and cdkn1b/p27, thus promoting proliferation [PMID: 15668399]. FoxO proteins are inhibited mainly through PI3K/AKT-mediated phosphorylation [PMID: 10102273, PMID: 12621150, PMID: 21708191, PMID: 10217147, PMID: 17604717]: PDK1, the master kinase of the pathway, stimulates cell proliferation and survival by directly activating AKT, which phosphorylates (inhibits) the FoxOs [PMID: 10698680, PMID: 19635472]. PI3K/AKT/FoxO1 circuit requires active TGFβ/SMAD signaling [PMID: 24238962, PMID: 15084259] in order to co-regulate cdkn1a/p21-dependent cell senescence. Active TGFβ signaling downregulates the BMP pathway downstream effectors ID1 and ID2, known to promote dedifferentiation and proliferation during embryogenesis and cancer progression, probably through cdkn2b/p15Ink4b regulation [PMID: 11840321, PMID: 16034366]. b) β-cell ablation in adults triggers FoxO1 upregulation and the subsequent cell cycle arrest in δ-cells.
